AB hydrolase superfamily, Epoxide hydrolase
Organism: Homo sapiens
Source: UniProt family, family

Members (3):
- EPHX2, EPHX3, EPHX4